PDIA3
Organism: Homo sapiens

Complexes listed under this subunit:
- PDIA3 x3 [PDB; PDB:2h8l]
- CALR, PDIA3 [KEGG-MEDICUS]
- Tapasin-ERp57 complex: TAPBP x2, PDIA3 x2 [ComplexPortal, PDB; PMID 18688235, 14755292, 14732712; PDB:3f8u]